ethyl maltol
Mus musculus, Comparative Toxicogenomics Database, MeSH C052408

Effects on cell and tissue processes:
- ethyl maltol results in decreased cellular metabolic process, in Neural Stem Cells (PMID 30808901)
